Buprenorphine
Homo sapiens, Comparative Toxicogenomics Database, MeSH D002047

Buprenorphine results in decreased activity of protein:
- CYP2D6, CYP3A4 (PMID 12756210)

Buprenorphine results in increased phosphorylation of protein:
- MAPK1, MAPK3 (PMID 23965172)

Buprenorphine results in decreased expression of mRNA:
- IL2 (PMID 23965172)

Buprenorphine results in increased expression of mRNA:
- IL4 (PMID 23965172)

Interactions in context:
- [2-amino-1-methyl-6-phenylimidazo(4,5-b)pyridine co-treated with Buprenorphine] results in increased activity of CAT protein (PMID 32113805)
- CYP2C8 protein affects the metabolism of Buprenorphine (PMID 16010532)
- CYP2D6 protein results in increased metabolism of Buprenorphine (PMID 12756210)
- CYP3A4 protein affects the metabolism of Buprenorphine (PMID 16010532)
- CYP3A4 protein results in decreased alkylation of Buprenorphine (PMID 15966752)
- CYP3A4 protein results in increased metabolism of Buprenorphine (PMID 12756210)
- Buprenorphine inhibits the reaction [Enkephalin, D-Penicillamine (2,5)- analog binds to OPRD1 protein] (PMID 21866885)
- Buprenorphine inhibits the reaction [U 69593 binds to OPRK1 protein] (PMID 21866885)
- Buprenorphine binds to and results in increased activity of OPRL1 protein (PMID 10998549)
- Buprenorphine binds to and affects the activity of OPRM1 protein (PMID 21866885)
- Buprenorphine binds to and results in increased activity of OPRM1 protein (PMID 16010532)
- Buprenorphine inhibits the reaction [Enkephalin, Ala(2)-MePhe(4)-Gly(5)- binds to OPRM1 protein] (PMID 21866885)
- UGT1A1 protein results in increased glucuronidation of Buprenorphine (PMID 12756209)

Effects on cell and tissue processes:
- Buprenorphine affects regulation of blood pressure, in Cardiovascular System (PMID 15349002)
